# Picrasin F
KEGG compound C17053

[Properties]
Formula: C22H30O8
Exact mass: 422.1941
Mol weight: 422.4688

[Classification]
Phytochemical compounds > Terpenoids > Triterpenoids (C30) > Dammarenes

[Cross-references]
PubChem: 96023531
ChEBI: 80893
NIKKAJI: J34.269F
